Regulator: NELFB (negative elongation factor complex member B)
Species: Homo sapiens
Database: CollecTRI2
Regulator class: candidate transcription cofactor
Content: signed links from curated resources and from text mining of abstracts (ExTRI2); counts in brackets are statements of an increase or a decrease

Activated targets (6):
- CTNNB1 (catenin beta 1): ExTRI2; PMID 34539865
- IGFBP1 (insulin like growth factor binding protein 1): ExTRI2; PMID 30332301
- JUN (Jun proto-oncogene, AP-1 transcription factor subunit): ExTRI2; PMID 10866379
- VIM (vimentin): ExTRI2; PMID 34539865
- PRL (prolactin): ExTRI2 (3 up, 0 down); PMID 30332301
- CDH2 (cadherin 2): ExTRI2; PMID 34539865

Repressed targets (5):
- POU5F1 (POU class 5 homeobox 1): ExTRI2; PMID 19340312
- TFF1 (trefoil factor 1): ExTRI2, TRRUST (0 up, 4 down); PMID 16452188, 17043641
- NANOG (Nanog homeobox): ExTRI2; PMID 19340312
- LEF1 (lymphoid enhancer binding factor 1): ExTRI2, Pavlidis2021 (1 up, 1 down); PMID 19340312
- SOX2 (SRY-box transcription factor 2): ExTRI2; PMID 19340312
